Caption: Diagram of the inferred Cx32 anti-apoptotic mechanism. in vitro, Cx32 suppressed SN/CDDP-induced apoptosis only after GJ function was inhibited, either pharmacologically or physically. This suggests that upregulated expression of Cx32 per se has an anti-apoptotic effect, in contrast to its GJ-dependent pro-apoptotic effect, with exposure to these chemotherapeutic agents. Because of the upregulated Cx32 and its non-junctional localization in CaCx, the anti-apoptotic effect of Cx32 may dominate in cancer cells in vivo. Further, clinical-pathological data and in vitro findings indicate that the anti-apoptotic and tumor promoting effects involve the EGFR pathway in human CaCx cells. CDDP, Cisplatin; CaCx, cervical cancer; MT, mitochondria; SN, streptonigrin; TK, tyrosine kinase
Paper: Non-junctional Cx32 mediates anti-apoptotic and pro-tumor effects via epidermal growth factor receptor in human cervical cancer cells. Yifan Zhao, et al. Cell Death Dis. 2017 May;8(5):e2773. PMC5520707, F6
Pathway figure: Inferred Cx32 anti-apoptotic mechanism
